Possible Homo sapiens genes, matched automatically to the figure's text: RAB27A, SNAR-E, RAB27B

Caption: Schematic Representation of the Biogenesis and Secretion of ExosomesExosomes are formed as intraluminal vesicles (ILVs). The cargoes (nucleic acids, proteins, and lipids) are ingested by the cells through the endocytotic pathway and are then transported to early endosomes. The maturation of early endosomes gives rise to multivesicular bodies (MVBs), late endosomes containing numerous ILVs. During the process of ILV generation, nucleic acids (miRNAs, DNAs, and RNAs), proteins (cytoplasmic proteins, tetraspanins, and membrane receptors), and lipids (ceramides and cholesterol) are incorporated into exosomes. Several molecules are involved in the biogenesis of ILVs, such as ESCRT and ALIX. MVBs can fuse with the cellular membranes to release exosomes into the extracellular space. Alternatively, MVBs can fuse with lysosomes, which results in the degradation of engulfed contents. MVB fusion with the cellular membrane is a fine-tuned multistep process involving MVB trafficking along microtubules, docking at the cellular membrane, and fusion to the cellular membrane. Several Rab GTPases (Rab27a and Rab27b) are implicated in the transport of MVBs to the cellular membrane and in the release of exosomes. Additionally, SNARE complexes may facilitate the fusion of MVBs with the cellular membranes. Exosomal cargoes can be delivered to the recipient cells via endocytosis, fusion with the cellular membrane, or ligand-receptor interaction.
Paper: Emerging Function and Clinical Values of Exosomal MicroRNAs in Cancer. Man Wang, et al. Mol Ther Nucleic Acids. 2019 Jun 7;16:791-804. PMC6545365, F1
Pathway figure: Schematic Representation of the Biogenesis and Secretion of ExosomesExosomes are formed as intraluminal vesicles (ILVs)
